Simplified pathway of tryptophan metabolism in mammals.Dashed arrow indicates multiple processes
Tryptophan Metabolism in Patients With Chronic Kidney Disease Secondary to Type 2 Diabetes: Relationship to Inflammatory Markers. Subrata Debnath, et al. Int J Tryptophan Res. 2017;10:1178646917694600. PMC5398653, Figure 1

Simplified pathway of tryptophan metabolism in mammals.Dashed arrow indicates multiple processes. Solid arrow indicates single process. IDO-1, indoleamine 2,3-dioxygenase 1; IDO-2, indoleamine 2,3-dioxygenase 2; KAT, kynurenine aminotransferase; KMO, kynurenine 3-monooxygenase; KRA, kynureninase; NAD, nicotinamide adenine dinucleotide; TDO, tryptophan 2,3-dioxygenase.

Automatic matches of the figure's words to Homo sapiens gene names (unchecked): IDO1, TDO2, IDO2, TSTD1
